Pathway figure: Brassinosteroid, ABA, ethylene, cytokinins, and strigolactones points of cross-talk
Paper: Interplay between phytohormone signalling pathways in plant defence – other than salicylic acid and jasmonic acid. Eleanor Gilroy, et al. Essays Biochem. 2022 Sep;66(5):657-671. PMC9528083, F1
Possible Homo sapiens genes, matched automatically to the figure's text: ABI2, ABI1, BAK1, NPR1, HK2, HK3, BIN2, EBP

Caption: Brassinosteroid pathway is shaded green. Brassinosteroids (BR) binding to the cell surface receptor BRI1 (BR INSENSITIVE 1) induces association with the co-receptor BAK1 (BRI1-ASSOCIATED KINASE 1). BSK1 (BR SIGNALING KINASE 1) is phosphorylated by BRI1 and interacts with BSU1 (BRI1 SUPPRESSOR 1) family of proteins including BSL1 (BSU1-like 1) []. BSL1 is a target of the P. infestans effector Avr2 []. BSU1 dephosphorylates and inhibits BIN2 (BR-INSENSITIVE 2) allowing the transcription factors (TF) BZR1 (BRASSINAZOLE-RESISTANT 1) and BES1 (BRI1-EMS-SUPPRESSOR 1) to induce brassinosteroid response genes and others involved in immunity e.g. Chitinase TaCht20.2, and TFs WRKY11, WRKY15, WRKY18 and HBI1 (HOMOLOG OF BEE2 INTERACTING WITH IBH1) [,]. In a phosphorylated state, BIN2 phosphorylates BES1 and BZR1 repressing brassinosteroid responses. BIN2 also phosphorylates and destabilizes JAZ1 (JASMONATE ZIM-domain), an inhibitor of JA transcription factors inducing JA responses []. BSK1 is also activated by MAMP-triggered immunity, which in turn activates MAPKKK5 (MAPK Kinase Kinase 5) inducing MAMP-triggered immunity signalling []. BES1 is a substrate of MPK6 (MAP Kinase 6) induced by MAMP-triggered immunity signalling []. ABA pathway is shaded purple. ABA binds to its receptor PYR1 (PYRABACTIN RESISTANCE1), which is up-regulated during biotic stress. This inhibits the activity of ABI1/2 (ABSCISIC ACID INSENSITIVE 1 and 2) thereby activating downstream signalling via phosphorylation of SnRK2 (SNF1-related kinases 2), resulting in phosphorylation of the transcription factorsABI5/ABFs (ABRE-binding factors) inducing ABA responses []. Increasing ABA dampens SA signalling and induces ethylene signalling. ABI1/2 de-phosphorylate and inactivate BIN2, activating Brassinosteroid transcriptional responses []. Cytokinins pathway is shaded beige. Cytokinins (CK) bind to their receptors; AHK2, AHK3 (HYBRID HISTIDINE PROTEIN KINASE 2, 3), CRE1 (CYTOKININ RESPONSE 1), and CKI1 (CYTOKININ INDEPENDENT 1) that result in phosphorylation of the histidine kinase domain (H) and transphosphorylation of the receiver domain (D). AHPs (histidine phosphotransfer proteins) transmit the signal from the receptor to B-type ARRs (nuclear response regulators). ARR1/2/10 induce the transcription of A-type ARRs (ARR4/5/6/7) to induce cytokinins responses and a negative feedback loop []. The effector, HopQ1, from P. syringae induces the transcription of A-type ARRs to suppress immunity mediated by FSL2 []. Cytokinins and SA act synergistically with ARR2 binding TGA3, to promote the expression of PR-1 []. Strigolactones pathway is shaded blue. Strigolactones (SL) binds to DWARF14 (D14) receptor which induces the formation of a protein complex with the negative regulator SMXL6 (SUPPRESSOR OF MORE AXILLARY GROWTH2 1 LIKE) and the F-box protein, SCFMAX2 (MORE AXILLARY GROWTH2) resulting in degradation of this complex. This subsequently induces activation of SL responses and transcription of SMXL6, 7, 8 [,]. SCFMAX2 interacts with BZR1 and BES1 resulting in their degradation []. Ethylene pathway is shaded pink. Ethylene receptors are ER localized and in the presence of ethylene (ET) are inhibited, reducing the activity of a Raf-like serine/threonine (Ser/Thr) kinase, CTR1 which in turn activates the Nramp metal ion transporter family protein EIN2 (ETHYLENE-INSENSITIVE 2), allowing transcription factors; EIN3, EIL (EIN3-like), and ERFs (ETHYLENE RESPONSE FACTORS) to induce transcription []. The ERF Family Transcription Factors, OCTADECANOID-RESPONSIVE ARABIDOPSIS 59 (ORA59) and RAP2.3 interact to mediate ethylene signalling []. During ethylene signalling ORA59 binds the ERELEE4 promoter element however when induced by JA it binds a GCC box promoter element to induce JA transcriptional activation []. The authors acknowledge that all known and emerging interaction events could not be included in this figure created with BioRender.com.
